SynGO synapse annotation of Dlgap3
GO-CAM causal activity model. Organism: Mus musculus.
Rationale: Fig 3 Altered cortico-striatal synaptic transmission in Sapap3-mutant Literal "We found that field excitatory postsynaptic potentials (fEPSPs) were significantly reduced in Sapap3 KO mice compared with wild-type litter mates (Fig. 3b).We next evaluated NMDAR-dependent responses by recording in the presence of an AMPAR antagonist (NBQX) and the NMDAR cofactor glycine, in the absence of magnesium. Surprisingly, in contrast to the reduction we observed in the total fEPSP amplitude, which is dominated by AMPAR transmission under these conditions, the NMDAR-dependent fEPSPs were elevated in Sapap3 KO mice (Fig. 3d, e). These findings indicate a differential effect of Sapap3 deletion on extracellular field potentials that are dependent on AMPAR and NMDAR activity." Fig 4 Altered NMDAR composition of the PSD in striatum Literal: "the level of NR1, the obligatory subunit of the NMDAR, was significantly increased (Fig. 4a, b). 8/11/2017 Pim - Fig.4 is essential and supports the structural role of SAPAP3 in the PSD: "We next examined whether deletion of SAPAP3 affects PSD ultrastructure at cortico-striatal synapses using electron microscopic (EM) analysis to measure the length and thickness of the PSD in the striatum (Fig. 4c, d). We found no significant difference in length of the PSD between SAPAP3-/- and wildtype mice (Fig. 4e). The PSD is reported to exhibit a laminar organization: NMDARs, scaffolding proteins, and signaling proteins reside in the electron-dense layer near the synaptic membrane, while proteins linked to trafficking and the actin cytoskeleton reside in the filamentous fringe towards the cytoplasm32. Accordingly, we independently measured the thickness of the "dense layer" and the fringe "light layer". We found a small but significant reduction in thickness of the dense layer but not the light layer (Fig. 4f, g) of the PSD in striatal synapses in SAPAP3-/- mice, suggesting a subtle defect in the structure of the postsynaptic complex. This finding is consistent with the proposed role of SAPAP3 as a postsynaptic scaffolding protein at excitatory synapses12,17.. Experimental description: All the experiments were done in SAPAP3 KO mice Literal" Sapap3-knockout mice were generated by homologous recombination in R1 embryonic stem cells using standard procedures"

Annotated activities:
1. activity of Dlgap3 [cell fractionation, electron microscopy, field potential recording, knockout, qualitative western immunoblotting: PMID 17713528]
   part of: modulation of chemical synaptic transmission (occurs in glutamatergic synapse (part of striatum)) [PMID 17713528]

Gene products: Dlgap3